13,14-Dihydroretinol (cpd11176) in ModelSEED biochemistry

formula C20H32O, charge 0, mass 288.0; SMILES CC1=C(/C=C/C(C)=C/C=C/C(C)CCO)C(C)(C)CCC1; InChIKey OVBOQVAIYMSUDT-HRYGCDPOSA-N

Synonyms: all-trans-13,14-dihydroretinol; all-trans-13,14-Dihydroretinol

KEGG C15492; MetaCyc CPD-7247; ChEBI 52075; BiGG dhretinol

Formed in:
- NADPH + H+ + Retinol => NADP + 13,14-Dihydroretinol (rxn35464)
Consumed in:
- 13,14-Dihydroretinol + A <=> Retinol + AH2 (rxn07195, EC 1.3.99.23)
- 13,14-Dihydroretinol + Acceptor <=> Retinol + Donor-H2 (rxn17236, EC 1.3.99.23)
- 13,14-Dihydroretinol + Sulfur-Acceptors <=> 2 H+ + Retinol + Donor-H2 (rxn49263)